Research Progress on Leucine-Rich Alpha-2 Glycoprotein 1: A Review
Research Progress on Leucine-Rich Alpha-2 Glycoprotein 1: A Review. Yonghui Zou, et al. Front Pharmacol. 2021;12:809225. PMC8797156, F2

LRG1 activated TGF-β signaling pathway.

Possible Homo sapiens genes, matched automatically to the figure's text: MKKS, RHOA, XIAP, ALK, SMAD2
Possible Mus musculus genes, matched automatically to the figure's text: Mkks, Rhoa, Xiap, ras, Alk, Smad2, Smad5, Smad1
